alpha-Linolenic acid metabolism (pathway)

ModelSEED model template for Gram-negative bacteria, version 7. Each reaction is followed by the functional roles that bring it into a model.

NADP + OPC-8:0 <=> NADPH + H+ + 12-OPDA (rxn02441; conditional)
S-Adenosyl-L-methionine + Jasmonate <=> S-Adenosyl-homocysteine + Methyl jasmonate (rxn04012; conditional)
O2 + Linolenate => 9(S)-HPOT (rxn07654; conditional)
9(S)-HPOT <=> H2O + 9,10-EOT (rxn07655; conditional)
9,10-EOT <=> 10-OPDA (rxn07656; gapfilling)
O2 + Linolenate => 13(S)-HPOT (rxn07659; conditional)
13(S)-HPOT <=> H2O + 12,13(S)-EOT (rxn07653; conditional)
12,13(S)-EOT <=> 12-OPDA (rxn02442; conditional)
ATP + CoA + OPC-8:0 => PPi + AMP + OPC8-CoA (rxn07677; conditional)
3-Hydroxy-OPC8-CoA <=> H2O + trans-2-Enoyl-OPC8-CoA (rxn07679; conditional)
FAD + H+ + OPC8-CoA <=> FADH2 + trans-2-Enoyl-OPC8-CoA (rxn07678; conditional)
NAD + 3-Hydroxy-OPC8-CoA <=> NADH + H+ + 3-Oxo-OPC8-CoA (rxn07680; conditional)
Acetyl-CoA + OPC6-CoA => CoA + 3-Oxo-OPC8-CoA (rxn07681; conditional)
3-Hydroxy-OPC6-CoA <=> H2O + trans-2-Enoyl-OPC6-CoA (rxn07683; conditional)
FAD + H+ + OPC6-CoA <=> FADH2 + trans-2-Enoyl-OPC6-CoA (rxn07682; conditional)
NAD + 3-Hydroxy-OPC6-CoA <=> NADH + H+ + 3-Oxo-OPC6-CoA (rxn07684; conditional)
Acetyl-CoA + OPC4-CoA => CoA + 3-Oxo-OPC6-CoA (rxn07685; conditional)
3-Hydroxy-OPC4-CoA <=> H2O + trans-2-Enoyl-OPC4-CoA (rxn07687; conditional)
FAD + H+ + OPC4-CoA <=> FADH2 + trans-2-Enoyl-OPC4-CoA (rxn07686; conditional)
NAD + 3-Hydroxy-OPC4-CoA <=> NADH + H+ + 3-Oxo-OPC4-CoA (rxn07688; conditional)
Acetyl-CoA + (+)-7-Isojasmonic acid CoA => CoA + 3-Oxo-OPC4-CoA (rxn07689; conditional)
H2O + (+)-7-Isojasmonic acid CoA => CoA + 2 H+ + (+)-7-Isojasmonic acid (rxn07692; conditional)
9(S)-HPOT <=> H2O + Colnelenic acid (rxn07657; conditional)
9(S)-HPOT <=> 9-Oxononanoic acid + 3,6-Nonadienal (rxn07658; gapfilling)
13(S)-HPOT <=> 3-Hexenal + 12-Oxo-9(Z)-dodecenoic acid (rxn07660; gapfilling)
12-Oxo-9(Z)-dodecenoic acid <=> Traumatin (rxn07662; conditional)